# Cimetidine metabolism 1619814130 (PW125940)

Organism: Homo sapiens
Category: Metabolic

## Proteins
Solute carrier family 22 member 2 (SLC22A2, O15244)

## Compounds and other labels in the diagram
Cimetidine; Liver